A KEGG ortholog group

[Functional classification]
* KEGG Orthology (KO) > Brite Hierarchies > Viral protein families > Viral proteins
* Viral proteins > ssDNA viruses > Human parvovirus B19
* Virus entry [br03220.html] > Viral entry protein - human receptor protein interactions
* Virus entry [br03220.html] > Viral entry protein - non-protein receptor interactions

This ortholog is Erythroparvovirus capsid protein VP1/VP2.
KEGG ortholog K25797
Symbol: VP1

[References]
* Erdman DD et al. Genetic diversity of human parvovirus B19: sequence analysis of the VP1/VP2 gene from multiple isolates. J Gen Virol 77 ( Pt 11):2767-74 (1996) PMID:8922470
